# Rv2779c regulon

Organism: Mycobacterium tuberculosis H37Rv
Source: Abasy Atlas

Activated targets (1):
- Rv2779c, Lrp/AsnC family transcriptional regulator: weak evidence

Targets with no stated sign (1):
- ald, L-alanine dehydrogenase: weak evidence

Regulator gene: Lrp/AsnC family transcriptional regulator
